Increase, Mutations leads to Increase, Cell Proliferation (Epithelial Cells)
Key event relationship 1896, AOP-Wiki
Upstream event: Increase, Mutations
Downstream event: Increase, Cell Proliferation (Epithelial Cells)

Part of:
- Increased DNA damage leading to increased risk of breast cancer (AOP 293)
- Increased reactive oxygen and nitrogen species (RONS) leading to increased risk of breast cancer (AOP 294)

Description:
Mutations altering gene expression or protein activity can enable cells to escape growth inhibition by increasing resistance to apoptosis, or other inhibitory signals, or by escape of cell cycle checkpoints. Alternatively, mutations can stimulate growth by activating proliferative pathways such as EGFR.

Weight of evidence:
Biological plausibility is High. Multiple mechanisms limit the proliferation of cells in healthy biological systems. Mutations in many of the genes controlling these mechanisms promote proliferation.
Empirical support is Moderate. Mutations that promote proliferation are frequently found in cancers, and both mutation and proliferation occur in response to tumorigenic stressors like ionizing radiation. Mutations appear over the same time frame or prior to the appearance of proliferation. Multiple uncertainties and conflicting evidence weaken this key event relationship. The two key events differ in their dose response- mutation but not proliferation increases with ionizing radiation dose. Furthermore, a single mutation is not necessarily sufficient to increase proliferation- proliferation typically requires multiple mutations or a change in the surrounding environment. In mammary tissue, stromal state – which is modified by hormones - strongly influences the proliferative nature of epithelial cells, and mutated epithelial cells alone appear to be insufficient for tumor growth.

Biological plausibility:
High. Multiple mechanisms limit the proliferation of cells in healthy biological systems. Mutations in many of the genes controlling these mechanisms promote proliferation. Biological mechanisms such as contact inhibition, apoptosis, cell cycle checkpoints, and growth factor availability act to restrain proliferation (Sonnenschein and Soto 1999). Under conditions of proliferation such as ductal branching during development of the mammary gland, selected mechanisms are engaged to permit controlled or directed proliferation. In the case of ductal branching, stromal cells respond to estrogen and growth hormone by releasing IGF1, which activates IGF-1R in epithelial cells to promote survival and proliferation (Hinck and Silberstein 2005; Sternlicht, Sunnarborg et al. 2005; Sternlicht 2006). At puberty, epithelial cells respond to estrogen by signaling to the stroma via EGFR to which the stroma replies with proliferative signals via FGFR (Sternlicht, Sunnarborg et al. 2005; Sternlicht 2006). Multiple additional mechanisms of control include proliferation inhibition by TGF-β, which can both directly inhibit proliferation (Francis, Bergsied et al. 2009) and act through stromal cells to stabilize an inhibitory extracellular matrix (Hinck and Silberstein 2005). When mechanisms controlling proliferation are altered, proliferation can occur outside of the normal biological context (Radice, Ferreira-Cornwell et al. 1997; Davies, Platt-Higgins et al. 1999; Ewan, Shyamala et al. 2002; Lanigan, O'Connor et al. 2007; Croce 2008; de Ostrovich, Lambertz et al. 2008).

Empirical evidence:
Moderate. Mutations that promote proliferation are frequently found in cancers, and both mutation and proliferation occur in response to tumorigenic stressors like ionizing radiation. Mutations appear over the same time frame or prior to the appearance of proliferation. Multiple uncertainties and conflicting evidence weaken this key event relationship. The two key events differ in their dose response- mutation but not proliferation increases with ionizing radiation dose. Furthermore, a single mutation is not necessarily sufficient to increase proliferation- proliferation typically requires multiple mutations or a change in the surrounding environment. In mammary tissue, stromal state – which is modified by hormones - strongly influences the proliferative nature of epithelial cells, and mutated epithelial cells alone appear to be insufficient for tumor growth.
Gene sequencing performed on a wide range of cancers has revealed common mutations (Alexandrov, Nik-Zainal et al. 2013). Some mutations are particularly common in certain cancers, while others are more widely observed. Driver mutations commonly appear in EGFR and other tyrosine kinase signaling pathways (BRAF, EGRF, RAS, PI3K, STK11) and in DNA damage response and cell cycle checkpoint signal pathways (ATM, TP53, CHEK2, CDKN2B (P15), CDK4) (Greenman, Stephens et al. 2007; Croce 2008; Kaufmann, Nevis et al. 2008; Stratton, Campbell et al. 2009; Vandin, Upfal et al. 2012). The same processes are commonly affected in breast cancer. PIK3CA (part of PI3K) is commonly mutated, and HER2 (an EGFR receptor) is amplified in HER2 type cancers. Amplification or mutations of the RB1 checkpoint control pathway and dysfunction in BRCA and homologous recombination related DNA repair processes are also common (CGAN 2012; Nik-Zainal, Davies et al. 2016; Davies, Glodzik et al. 2017).
While the presence of these mutations in cancers does not prove causality, in vitro studies confirm that these mutations interfere with signals controlling proliferation, and that the mutations increase proliferation, hyperplasias, and tumors (Podsypanina, Politi et al. 2008). Cell cycle regulatory proteins ATM and P53 respond to DNA damage or other growth inhibiting or senescence signals like TGF-β by limiting entry into the cell cycle via RB1 - a process controlled by CHEK2, CDNK2B, CDK4, and other factors - and are also involved in activating apoptosis. Mutations in these checkpoint related genes enable cells to escape mechanisms limiting proliferation in vitro (Tao, Roberts et al. 2011; Higashiguchi, Nagatomo et al. 2016) and mammary hyperplasia in vivo (Francis, Bergsied et al. 2009), and contribute to tumors when combined with other mutations in the same pathway (Francis, Chakrabarti et al. 2011). EGFR, HER2, BRAF, RAS, and PI3K participate in the EGFR (growth factor) signaling pathway. Activating mutations in PI3K generates growth factor independent proliferation of mammary epithelial cells, possibly via the RB1 pathway (Gustin, Karakas et al. 2009). GATA is a transcription factor that maintains luminal epithelial cell differentiation and suppresses proliferation, and mutation results in the proliferation of undifferentiated cells (Kouros-Mehr, Slorach et al. 2006; Shahi, Wang et al. 2017).
While no research directly links specific mutations from IR and chemical DNA-damaging agents with subsequent proliferation and hyperplasia in the same experiment, multiple studies support an increase in proliferation and hyperplasia following exposure to these mutagenic stressors. Proliferative nodules and hyperplasia appear in mammary terminal end bud, alveolae, and ducts of rats and mice after exposure to chemical carcinogens (Beuving, Faulkin et al. 1967; Russo, Saby et al. 1977; Purnell 1980) and ionizing radiation (Faulkin, Shellabarger et al. 1967; Ullrich and Preston 1991; Imaoka, Nishimura et al. 2006). Based on the time frame of mutation and proliferation measured in different tissue following exposure to IR, mutations precede or occur over the same general timeframe as proliferation and hyperplasia, consistent with a causative mechanism (Ullrich and Preston 1991; Schiestl, Khogali et al. 1994; Sandhu and Birnboim 1997; Wu, Randers-Pehrson et al. 1999; Zhou, Ivanov et al. 2005; Imaoka, Nishimura et al. 2006; Liang, Deng et al. 2007; Ameziane-El-Hassani, Boufraqech et al. 2010; Datta, Hyduke et al. 2012; Snijders, Marchetti et al. 2012; Suman, Johnson et al. 2012; Tang, Fernandez-Garcia et al. 2014; Fibach and Rachmilewitz 2015; Sherborne, Davidson et al. 2015; Zhou, Ma et al. 2015). However, proliferation after IR has also been reported within the first day, before the likely appearance of mutations (Han, Chen et al. 2010; Cho, Kang et al. 2016).

Uncertainties and inconsistencies:
Mutations are clearly not the only events driving proliferation in mammary gland, particularly in female mammary glands after exposure to a stressor like ionizing radiation where proliferation varies with age and microenvironment (Tang, Fernandez-Garcia et al. 2014). In mammary tissue, stromal state strongly influences the proliferative and metastatic nature of epithelial cells, and mutated epithelial cells alone appear to be insufficient for tumor growth. Stroma exposed to carcinogens can make transplanted unexposed epithelial cells tumorigenic in rats (Maffini, Soto et al. 2004) and transplanted p53 mutant epithelial cells tumorigenic in BALB/c mice (Barcellos-Hoff and Ravani 2000), while neither epithelia exposed to carcinogens nor p53 mutant cells are tumorigenic when transplanted into unexposed animals (Barcellos-Hoff and Ravani 2000; Maffini, Soto et al. 2004). Similarly, post-lactational stroma can make tumor cells more invasive and metastatic than nulliparous stroma (McDaniel, Rumer et al. 2006), and younger and nulliparous stroma makes tumor cells proliferate more than older and multiparous stroma (Maffini, Calabro et al. 2005). Even proliferating tissue and tumors can regress (Haslam and Bern 1977; Purnell 1980), suggesting that proliferation is insufficient for carcinogenesis in some cases.
While mutations increase linearly in response to ionizing radiation or carcinogens, proliferation (or proliferation of stem cell populations) apparently does not (Beuving, Bern et al. 1967; Mukhopadhyay, Costes et al. 2010; Nguyen, Oketch-Rabah et al. 2011; Tang, Fernandez-Garcia et al. 2014). Because we expect only a subset of mutations to affect cell-cycle or proliferation-related genes and because most cells require multiple mutations for proliferation to commence, only a very small number of cells would be expected to proliferate in response to mutation. It is therefore possible that the proliferation typically observed is actually due to a separate mechanism such as the self-renewal of stem-like or senescent-resistant cells and that a delayed mutation-based proliferation is not being measured.

Feedback loops:
Proliferation increases the likelihood that existing DNA damage will result in mutation and creates new mutations through errors in replication.
It is generally accepted that proliferation increases the risk of mutation and cancer (Preston-Martin, Pike et al. 1990). DNA damage that has not been completely or correctly repaired when a cell undergoes mitosis can be fixed in the genome permanently as a mutation, to be propagated to future daughter cells. Incomplete DNA repair can also cause additional DNA damage when encountered by replicative forks. Therefore, in the presence of any DNA damage (and there is a background rate of damage in addition to any other genotoxic stimuli) mutations will increase with cell division (Kiraly, Gong et al. 2015). Mutation-prone double strand breaks can also arise from replicative stress in hyperplastic cells including hyperplasia arising from excess growth factor stimulation (Gorgoulis, Vassiliou et al. 2005). This relationship between proliferation and mutation is thought to drive a significant portion of the risk of cancer from estrogen exposure since breast cells proliferate in response to estrogen or estrogen plus progesterone and risk increases with cumulative estrogen exposure (Preston-Martin, Pike et al. 1990).
Not all proliferating tissue shows replicative stress and DSBs - tissue with a naturally high proliferative index like colon cells don’t show any sign of damage (Halazonetis, Gorgoulis et al. 2008). Additional factors are therefore required beyond replication for damage and mutation from replicative stress, but replication is essential for the expression of these factors.
Gorgoulis, V. G., L. V. Vassiliou, et al. (2005). "Activation of the DNA damage checkpoint and genomic instability in human precancerous lesions." Nature 434(7035): 907-913.
Halazonetis, T. D., V. G. Gorgoulis, et al. (2008). "An oncogene-induced DNA damage model for cancer development." Science 319(5868): 1352-1355.
Kiraly, O., G. Gong, et al. (2015). "Inflammation-induced cell proliferation potentiates DNA damage-induced mutations in vivo." PLoS Genet 11(2): e1004901.
Preston-Martin, S., M. C. Pike, et al. (1990). "Increased cell division as a cause of human cancer." Cancer Res 50(23): 7415-7421.

References:
Alexandrov, L. B., S. Nik-Zainal, et al. (2013). "Signatures of mutational processes in human cancer." Nature 500(7463): 415-421.
Ameziane-El-Hassani, R., M. Boufraqech, et al. (2010). "Role of H2O2 in RET/PTC1 chromosomal rearrangement produced by ionizing radiation in human thyroid cells." Cancer Res 70(10): 4123-4132.
Barcellos-Hoff, M. H. and S. A. Ravani (2000). "Irradiated mammary gland stroma promotes the expression of tumorigenic potential by unirradiated epithelial cells." Cancer Res 60(5): 1254-1260.
Beuving, L. J., H. A. Bern, et al. (1967). "Occurrence and Transplantation of Carcinogen-Induced Hyperplastic Nodules in Fischer Rats2." JNCI: Journal of the National Cancer Institute 39(3): 431-447.
Beuving, L. J., J. L. J. Faulkin, et al. (1967). "Hyperplastic Lesions in the Mammary Glands of Sprague-Dawley Rats After 7,12-Dimethylbenz[a]anthracene Treatment2." JNCI: Journal of the National Cancer Institute 39(3): 423-429.
CGAN (Cancer Genome Atlas Network) (2012). "Comprehensive molecular portraits of human breast tumours." Nature 490(7418): 61-70.
Cho, S. J., H. Kang, et al. (2016). "Site-Specific Phosphorylation of Ikaros Induced by Low-Dose Ionizing Radiation Regulates Cell Cycle Progression of B Lymphoblast Through CK2 and AKT Activation." International journal of radiation oncology, biology, physics 94(5): 1207-1218.
Croce, C. M. (2008). "Oncogenes and cancer." The New England journal of medicine 358(5): 502-511.
Datta, K., D. R. Hyduke, et al. (2012). "Exposure to ionizing radiation induced persistent gene expression changes in mouse mammary gland." Radiat Oncol 7: 205.
Davies, B. R., A. M. Platt-Higgins, et al. (1999). "Development of hyperplasias, preneoplasias, and mammary tumors in MMTV-c-erbB-2 and MMTV-TGFalpha transgenic rats." The American journal of pathology 155(1): 303-314.
Davies, H., D. Glodzik, et al. (2017). "HRDetect is a predictor of BRCA1 and BRCA2 deficiency based on mutational signatures." Nat Med 23(4): 517-525.
de Ostrovich, K. K., I. Lambertz, et al. (2008). "Paracrine overexpression of insulin-like growth factor-1 enhances mammary tumorigenesis in vivo." The American journal of pathology 173(3): 824-834.
Ewan, K. B., G. Shyamala, et al. (2002). "Latent transforming growth factor-beta activation in mammary gland: regulation by ovarian hormones affects ductal and alveolar proliferation." Am J Pathol 160(6): 2081-2093.
Faulkin, J. L. J., C. J. Shellabarger, et al. (1967). "Hyperplastic Lesions of Sprague-Dawley Rat Mammary Glands After X Irradiation2." JNCI: Journal of the National Cancer Institute 39(3): 449-459.
Fibach, E. and E. A. Rachmilewitz (2015). "The Effect of Fermented Papaya Preparation on Radioactive Exposure." Radiation research 184(3): 304-313.
Francis, S. M., J. Bergsied, et al. (2009). "A functional connection between pRB and transforming growth factor beta in growth inhibition and mammary gland development." Molecular and cellular biology 29(16): 4455-4466.
Francis, S. M., S. Chakrabarti, et al. (2011). "A context-specific role for retinoblastoma protein-dependent negative growth control in suppressing mammary tumorigenesis." PLoS One 6(2): e16434.
Greenman, C., P. Stephens, et al. (2007). "Patterns of somatic mutation in human cancer genomes." Nature 446(7132): 153-158.
Gustin, J. P., B. Karakas, et al. (2009). "Knockin of mutant PIK3CA activates multiple oncogenic pathways." Proceedings of the National Academy of Sciences of the United States of America 106(8): 2835-2840.
Han, W., S. Chen, et al. (2010). "Nitric oxide mediated DNA double strand breaks induced in proliferating bystander cells after alpha-particle irradiation." Mutation research 684(1-2): 81-89.
Haslam, S. Z. and H. A. Bern (1977). "Histopathogenesis of 7,12-diemthylbenz(a)anthracene-induced rat mammary tumors." Proceedings of the National Academy of Sciences of the United States of America 74(9): 4020-4024.
Higashiguchi, M., I. Nagatomo, et al. (2016). "Clarifying the biological significance of the CHK2 K373E somatic mutation discovered in The Cancer Genome Atlas database." FEBS letters 590(23): 4275-4286.
Hinck, L. and G. B. Silberstein (2005). "Key stages in mammary gland development: the mammary end bud as a motile organ." Breast cancer research : BCR 7(6): 245-251.
Imaoka, T., M. Nishimura, et al. (2006). "Persistent cell proliferation of terminal end buds precedes radiation-induced rat mammary carcinogenesis." In Vivo 20(3): 353-358.
Kaufmann, W. K., K. R. Nevis, et al. (2008). "Defective cell cycle checkpoint functions in melanoma are associated with altered patterns of gene expression." J Invest Dermatol 128(1): 175-187.
Kouros-Mehr, H., E. M. Slorach, et al. (2006). "GATA-3 maintains the differentiation of the luminal cell fate in the mammary gland." Cell 127(5): 1041-1055.
Lanigan, F., D. O'Connor, et al. (2007). "Molecular links between mammary gland development and breast cancer." Cellular and molecular life sciences : CMLS 64(24): 3159-3184.
Liang, L., L. Deng, et al. (2007). "X-rays induce distinct patterns of somatic mutation in fetal versus adult hematopoietic cells." DNA repair 6(9): 1380-1385.
Maffini, M. V., J. M. Calabro, et al. (2005). "Stromal regulation of neoplastic development: age-dependent normalization of neoplastic mammary cells by mammary stroma." Am J Pathol 167(5): 1405-1410.
Maffini, M. V., A. M. Soto, et al. (2004). "The stroma as a crucial target in rat mammary gland carcinogenesis." J Cell Sci 117(Pt 8): 1495-1502.
McDaniel, S. M., K. K. Rumer, et al. (2006). "Remodeling of the mammary microenvironment after lactation promotes breast tumor cell metastasis." Am J Pathol 168(2): 608-620.
Mukhopadhyay, R., S. V. Costes, et al. (2010). "Promotion of variant human mammary epithelial cell outgrowth by ionizing radiation: an agent-based model supported by in vitro studies." Breast cancer research : BCR 12(1): R11.
Nguyen, D. H., H. A. Oketch-Rabah, et al. (2011). "Radiation acts on the microenvironment to affect breast carcinogenesis by distinct mechanisms that decrease cancer latency and affect tumor type." Cancer Cell 19(5): 640-651.
Nik-Zainal, S., H. Davies, et al. (2016). "Landscape of somatic mutations in 560 breast cancer whole-genome sequences." Nature 534(7605): 47-54.
Podsypanina, K., K. Politi, et al. (2008). "Oncogene cooperation in tumor maintenance and tumor recurrence in mouse mammary tumors induced by Myc and mutant Kras." Proceedings of the National Academy of Sciences of the United States of America 105(13): 5242-5247.
Purnell, D. M. (1980). "The relationship of terminal duct hyperplasia to mammary carcinoma in 7,12-dimethylbenz(alpha)anthracene-treated LEW/Mai rats." The American journal of pathology 98(2): 311-324.
Radice, G. L., M. C. Ferreira-Cornwell, et al. (1997). "Precocious mammary gland development in P-cadherin-deficient mice." The Journal of cell biology 139(4): 1025-1032.
Russo, J., J. Saby, et al. (1977). "Pathogenesis of Mammary Carcinomas Induced in Rats by 7, 12-Dimethylbenz[a]anthracene2." JNCI: Journal of the National Cancer Institute 59(2): 435-445.
Sandhu, J. K. and H. C. Birnboim (1997). "Mutagenicity and cytotoxicity of reactive oxygen and nitrogen species in the MN-11 murine tumor cell line." Mutation research 379(2): 241-252.
Schiestl, R. H., F. Khogali, et al. (1994). "Reversion of the mouse pink-eyed unstable mutation induced by low doses of x-rays." Science 266(5190): 1573-1576.
Shahi, P., C. Y. Wang, et al. (2017). "GATA3 targets semaphorin 3B in mammary epithelial cells to suppress breast cancer progression and metastasis." Oncogene 36(40): 5567-5575.
Sherborne, A. L., P. R. Davidson, et al. (2015). "Mutational Analysis of Ionizing Radiation Induced Neoplasms." Cell Rep 12(11): 1915-1926.
Snijders, A. M., F. Marchetti, et al. (2012). "Genetic differences in transcript responses to low-dose ionizing radiation identify tissue functions associated with breast cancer susceptibility." PLoS One 7(10): e45394.
Sonnenschein, C. and A. M. Soto (1999). The society of cells : cancer control of cell proliferation. Oxford New York, Bios Scientific Publishers ;Springer.
Sternlicht, M. D. (2006). "Key stages in mammary gland development: the cues that regulate ductal branching morphogenesis." Breast cancer research : BCR 8(1): 201.
Sternlicht, M. D., S. W. Sunnarborg, et al. (2005). "Mammary ductal morphogenesis requires paracrine activation of stromal EGFR via ADAM17-dependent shedding of epithelial amphiregulin." Development 132(17): 3923-3933.
Stratton, M. R., P. J. Campbell, et al. (2009). "The cancer genome." Nature 458(7239): 719-724.
Suman, S., M. D. Johnson, et al. (2012). "Exposure to ionizing radiation causes long-term increase in serum estradiol and activation of PI3K-Akt signaling pathway in mouse mammary gland." International journal of radiation oncology, biology, physics 84(2): 500-507.
Tang, J., I. Fernandez-Garcia, et al. (2014). "Irradiation of juvenile, but not adult, mammary gland increases stem cell self-renewal and estrogen receptor negative tumors." Stem Cells 32(3): 649-661.
Tao, L., A. L. Roberts, et al. (2011). "Repression of mammary stem/progenitor cells by p53 is mediated by Notch and separable from apoptotic activity." Stem Cells 29(1): 119-127.
Ullrich, R. L. and R. J. Preston (1991). "Radiation induced mammary cancer." Journal of radiation research 32 Suppl 2: 104-109.
Vandin, F., E. Upfal, et al. (2012). "De novo discovery of mutated driver pathways in cancer." Genome research 22(2): 375-385.
Wu, L. J., G. Randers-Pehrson, et al. (1999). "Targeted cytoplasmic irradiation with alpha particles induces mutations in mammalian cells." Proceedings of the National Academy of Sciences of the United States of America 96(9): 4959-4964.
Zhou, H., V. N. Ivanov, et al. (2005). "Mechanism of radiation-induced bystander effect: role of the cyclooxygenase-2 signaling pathway." Proceedings of the National Academy of Sciences of the United States of America 102(41): 14641-14646.
Zhou, X., X. Ma, et al. (2015). "Radiation-induced hyperproliferation of intestinal crypts results in elevated genome instability with inactive p53-related genomic surveillance." Life Sci 143: 80-88.